Reactions and enzymes of one metabolic pathway
1. L-lyxonate = 2-dehydro-3-deoxy-L-arabinonate + H2O
   enzyme: L-lyxonate dehydratase (EC 4.2.1.176); L-rhamnonate dehydratase (EC 4.2.1.90) [Escherichia coli K-12 rhmD]
   note: natural substrates
   ids: MetaCyc RXN-15590; BRENDA BR53303
2. 2-oxoglutaric semialdehyde + NAD+ + H2O = 2-oxoglutarate + NADH
   enzyme:  (EC 1.2.1); succinate-semialdehyde dehydrogenase [NAD(P)+] (EC 1.2.1.16) [Saccharomyces cerevisiae S288C UGA2; Escherichia coli K-12 sad]; glutarate-semialdehyde dehydrogenase (EC 1.2.1.20); succinate-semialdehyde dehydrogenase (NAD+) (EC 1.2.1.24) [Homo sapiens ALDH2, ALDH5A1; Mus musculus Aldh2, Aldh5a1; Escherichia coli K-12 puuC; Arabidopsis thaliana ALDH5F1]; 2,5-dioxovalerate dehydrogenase (EC 1.2.1.26) [Bacillus subtilis subsp. subtilis str. 168 gucD]; aldehyde dehydrogenase (NAD+) (EC 1.2.1.3) [Homo sapiens ALDH1A1, ALDH1B1, ALDH3A2, ALDH3B2, ALDH7A1, ALDH9A1, ALDH2; Mus musculus Aldh1a1, Aldh1a7, Aldh1b1, Aldh3a2, Aldh3b2, Aldh3b3, Aldh7a1, Aldh9a1, Aldh2; Saccharomyces cerevisiae S288C ALD2, ALD3, HFD1; Arabidopsis thaliana ALDH22A1, ALDH2B4, ALDH2B7, ALDH2C4, ALDH3F1, ALDH3H1, ALDH3I1, ALDH7B4; Bacillus subtilis subsp. subtilis str. 168 ywdH, aldX, dhaS, aldY]
   note: natural substrates
   ids: MetaCyc RXN-8775_WOP; SABIO-RK 13440; BRENDA BS189152
3. 2-dehydro-3-deoxy-L-arabinonate = 2,5-dioxopentanoate + H2O
   enzyme: 2-dehydro-3-deoxy-L-arabinonate dehydratase (EC 4.2.1.43)
   note: natural substrates
   ids: KEGG R02278; MetaCyc 4.2.1.43-RXN; BRENDA BR3395
4. 2,5-dioxopentanoate + NADP+ + H2O = 2-oxoglutarate + NADPH + H+
   enzyme: succinate-semialdehyde dehydrogenase [NAD(P)+] (EC 1.2.1.16) [Saccharomyces cerevisiae S288C UGA2; Escherichia coli K-12 sad]; succinate-semialdehyde dehydrogenase (NAD+) (EC 1.2.1.24) [Homo sapiens ALDH2, ALDH5A1; Mus musculus Aldh2, Aldh5a1; Escherichia coli K-12 puuC; Arabidopsis thaliana ALDH5F1]; 2,5-dioxovalerate dehydrogenase (EC 1.2.1.26) [Bacillus subtilis subsp. subtilis str. 168 gucD]; aldehyde dehydrogenase (NAD+) (EC 1.2.1.3) [Homo sapiens ALDH1A1, ALDH1B1, ALDH3A2, ALDH3B2, ALDH7A1, ALDH9A1, ALDH2; Mus musculus Aldh1a1, Aldh1a7, Aldh1b1, Aldh3a2, Aldh3b2, Aldh3b3, Aldh7a1, Aldh9a1, Aldh2; Saccharomyces cerevisiae S288C ALD2, ALD3, HFD1; Arabidopsis thaliana ALDH22A1, ALDH2B4, ALDH2B7, ALDH2C4, ALDH3F1, ALDH3H1, ALDH3I1, ALDH7B4; Bacillus subtilis subsp. subtilis str. 168 ywdH, aldX, dhaS, aldY]
   note: natural substrates
   ids: KEGG R00264; MetaCyc 25-DIOXOVALERATE-DEHYDROGENASE-RXN,RXN-8775; SABIO-RK 769; BRENDA BR29396
Gene names in square brackets are Swiss-Prot proteins with that EC number.

Pathway: L-lyxonate degradation (MetaCyc pathway; reactions matched in BKMS-react)